lonafarnib
Mus musculus, Comparative Toxicogenomics Database, MeSH C115354

Interactions in context:
- geraniol promotes the reaction [lonafarnib inhibits the reaction [[Alendronate co-treated with Lovastatin co-treated with lipopolysaccharide, E coli O55-B5] results in increased secretion of IL18 protein]] (PMID 21430599)
- lonafarnib inhibits the reaction [[Alendronate co-treated with Lovastatin co-treated with lipopolysaccharide, E coli O55-B5] results in increased secretion of IL18 protein] (PMID 21430599)
- geraniol promotes the reaction [lonafarnib inhibits the reaction [[Alendronate co-treated with Lovastatin co-treated with lipopolysaccharide, E coli O55-B5] results in increased secretion of IL1B protein]] (PMID 21430599)
- lonafarnib inhibits the reaction [[Alendronate co-treated with Lovastatin co-treated with lipopolysaccharide, E coli O55-B5] results in increased secretion of IL1B protein] (PMID 21430599)
- lonafarnib results in decreased phosphorylation of and results in decreased activity of RB1 protein (PMID 12673674)
- geraniol promotes the reaction [lonafarnib inhibits the reaction [[Alendronate co-treated with Lovastatin co-treated with lipopolysaccharide, E coli O55-B5] results in increased secretion of TNF protein]] (PMID 21430599)
- lonafarnib inhibits the reaction [[Alendronate co-treated with Lovastatin co-treated with lipopolysaccharide, E coli O55-B5] results in increased secretion of TNF protein] (PMID 21430599)

Effects on cell and tissue processes:
- lonafarnib inhibits the reaction [[Alendronate co-treated with Lovastatin co-treated with lipopolysaccharide, E coli O55-B5] results in increased negative regulation of cholesterol biosynthetic process], in RAW 264.7 Cells (PMID 21430599)
- geraniol promotes the reaction [lonafarnib inhibits the reaction [[Alendronate co-treated with Lovastatin co-treated with lipopolysaccharide, E coli O55-B5] results in increased positive regulation of inflammatory response]], in RAW 264.7 Cells (PMID 21430599)
- lonafarnib inhibits the reaction [[Alendronate co-treated with Lovastatin co-treated with lipopolysaccharide, E coli O55-B5] results in increased positive regulation of inflammatory response], in RAW 264.7 Cells (PMID 21430599)
